Reaction catalysed:
- 3-phosphonopyruvate + acetyl-CoA + H2O = (R)-2-(phosphonomethyl)malate + CoA + H(+)
Rhea reactions: 3-phosphonopyruvate + acetyl-CoA + H2O = (R)-2-(phosphonomethyl)malate + CoA + H(+) (RHEA:52144)
Pathways recorded on its proteins:
- Antibiotic biosynthesis (1)

Swiss-Prot proteins (1 in 1 organisms):
- Streptomyces rubellomurinus (strain ATCC 31215): frbC (Q0ZQ46)

This is EC 2.3.3.19, 2-phosphonomethylmalate synthase.
Other names: 2-phosphinomethylmalic acid synthase; PMM synthase
Class: Transferases (EC 2.-.-.-) > Acyltransferases (EC 2.3.-.-) > Acyl groups converted into alkyl groups on transfer (EC 2.3.3.-)
Comments:
- The enzyme, isolated from several Streptomyces species, participates in the biosynthesis of certain phosphonate antibiotics.
- The enzyme is analogous to EC 2.3.3.1.
